Organism: Homo sapiens
Source: miRTarBase
Content: experimentally tested microRNA to target interactions; genes are those of the organism named

Weak evidence from HITS-CLIP, PMID 19536157 (10):
- AJAP1 (adherens junctions associated protein 1)
- F9 (coagulation factor IX)
- FSTL3 (follistatin like 3)
- NCAPG2 (non-SMC condensin II complex subunit G2)
- NUP98 (nucleoporin 98 and 96 precursor)
- RAB21 (RAB21, member RAS oncogene family)
- TMBIM4 (transmembrane BAX inhibitor motif containing 4)
- TMEM120B (transmembrane protein 120B)
- TRMT5 (tRNA methyltransferase 5)
- ZNF85 (zinc finger protein 85)

Weak evidence from HITS-CLIP, PMID 22927820 (1):
SEPTIN6

Weak evidence from HITS-CLIP, PMID 23313552 (3):
- EPG5 (ectopic P-granules 5 autophagy tethering factor)
- GLUL (glutamate-ammonia ligase)
- MOB3A (MOB kinase activator 3A)

Weak evidence from HITS-CLIP, PMID 23824327 (34):
A4GALT, AAK1, ACAP2, AP1M1, APOLD1, AQR, ATCAY, COL9A2, DHX33, EMCN, FASN, GRWD1, HEBP2, HOOK3, MACF1, MEI1, MOCS3, MTHFD2, NEGR1, NIPA1, POPDC1, RASA4, RIPOR2, RNF152, SELPLG,
SHROOM3, SIRAL2, TIAL1, TREM1, TRPC4AP, ULBP3, ZBTB12, ZNF689, ZNF878

Weak evidence from HITS-CLIP, PMID 28735896 (1):
- OCLN (occludin)

Weak evidence from PAR-CLIP, PMID 20371350 (3):
ALG14 HNRNPAB VDAC2

Weak evidence from PAR-CLIP, PMID 21572407 (2):
- TRIM4 (tripartite motif containing 4)
- UBXN2A (UBX domain protein 2A)

Weak evidence from PAR-CLIP, PMID 22012620 (2):
CALHM5, TPR

Weak evidence from PAR-CLIP, PMID 22100165 (2):
- SRGAP2 (SLIT-ROBO Rho GTPase activating protein 2)
- NCEH1 (neutral cholesterol ester hydrolase 1)

Weak evidence from PAR-CLIP, PMID 22291592 (4):
TLN2, DPY19L1, SYNGR1, ADAMTS14

Weak evidence from PAR-CLIP, PMID 23446348 (4):
GARIN1A H2AC8 NDUFA12 ZNRF2

Weak evidence from PAR-CLIP, PMID 23592263 (15):
- CNNM4 (cyclin and CBS domain divalent metal cation transport mediator 4)
- CYP1B1 (cytochrome P450 family 1 subfamily B member 1)
- DHX40 (DEAH-box helicase 40)
- E2F3 (E2F transcription factor 3)
- GTPBP2 (GTP binding protein 2)
- HES4 (hes family bHLH transcription factor 4)
- IFNLR1 (interferon lambda receptor 1)
- IP6K1 (inositol hexakisphosphate kinase 1)
- LIX1L (limb and CNS expressed 1 like)
- MIMS1 (mitochondrial inner membrane structural 1)
- PHF5A (PHD finger protein 5A)
- PIK3C2B (phosphatidylinositol-4-phosphate 3-kinase catalytic subunit type 2 beta)
- PLXND1 (plexin D1)
- TBL1XR1 (TBL1X/Y related 1)
- ZBTB38 (zinc finger and BTB domain containing 38)

Weak evidence from PAR-CLIP, PMID 23708386 (2):
VPS26C, CNGA2

Weak evidence from PAR-CLIP, PMID 24398324 (2):
CNOT6, KRAS

Weak evidence from PAR-CLIP, PMID 26701625 (13):
AGO2 CTSA DCBLD2 HOXB6 ILF3 MPP2 NPTXR PCGF3 POLL RBM20 RPS6KA4 TOR2A YY1

Weak evidence from PAR-CLIP, PMID 27292025 (6):
VAMP3 KCNIP3 BTG2 PEX26 MBD5 CRCP

microRNA: hsa-miR-4314
